enabled by CPX-2894 Scer
Organism: Saccharomyces cerevisiae S288C
Type: Gene Ontology causal activity model

Other statements:
- CPX-2894
- CPX-2894 (located in Golgi apparatus) [direct assay: PMID 10888667]
- Golgi apparatus

Gene products: CPX-2894